Relations of Homo sapiens CELA3B in Comparative Toxicogenomics Database, through Pathway Commons
This database curates links between chemicals and genes. Its gene-to-gene pairs are inferred by rule, often only because both genes are linked to the same chemical, so the cited papers may not show a direct effect.

CELA3B is affected by CGP 52608 [PMID 28238834]; aflatoxin B1 [PMID 27153756]; benzo[a]pyrene [PMID 21871943, 27901495].
CELA3B is in a complex with RORA.